MNXR168315: reaction in the MetaNetX namespace

Reaction: UDP-N-acetyl-alpha-D-galactosamine (MNXM1100890) + a neolactoside IV(3)-alpha-NeuGc-nLc4Cer (MNXM147035) = UDP (MNXM1102128) + a neolactoside IV(4)-beta-GalNAc-IV(3)-alpha-NeuGc-nLc4Cer (MNXM147187) + H(+) (MNXM1)
Mass and charge balanced.
Compounds:
- UDP-N-acetyl-alpha-D-galactosamine (MNXM1100890; chebi:67138), C17H25N3O17P2, charge -2, SMILES CC(=O)N[C@H]1[C@@H](OP(=O)([O-])OP(=O)([O-])OC[C@H]2O[C@@H](N3C=CC(=O)NC3=O)[C@H](O)[C@@H]2O)O[C@H](CO)[C@H](O)[C@@H]1O
- a neolactoside IV(3)-alpha-NeuGc-nLc4Cer (MNXM147035; chebi:82951), C41H66N3O32*2, charge -1, SMILES [*]C(=O)N[C@@H](CO[C@@H]1O[C@H](CO)[C@@H](O[C@@H]2O[C@H](CO)[C@H](O)[C@H](O[C@@H]3O[C@H](CO)[C@@H](O[C@@H]4O[C@H](CO)[C@H](O)[C@H](O[C@]5(C(=O)[O-])C[C@H](O)[C@@H](NC(=O)CO)[C@H]([C@H](O)[C@H](O)CO)O5)[C@H]4O)[C@H](O)[C@H]3NC(C)=O)[C@H]2O)[C@H](O)[C@H]1O)[C@@H]([*])O
- UDP (MNXM1102128; chebi:58223), C9H11N2O12P2, charge -3, SMILES O=C1C=CN([C@@H]2O[C@H](COP(=O)([O-])OP(=O)([O-])[O-])[C@@H](O)[C@H]2O)C(=O)N1
- a neolactoside IV(4)-beta-GalNAc-IV(3)-alpha-NeuGc-nLc4Cer (MNXM147187; chebi:82950), C49H79N4O37*2, charge -1, SMILES [*]C(=O)N[C@@H](CO[C@@H]1O[C@H](CO)[C@@H](O[C@@H]2O[C@H](CO)[C@H](O)[C@H](O[C@@H]3O[C@H](CO)[C@@H](O[C@@H]4O[C@H](CO)[C@H](O[C@@H]5O[C@H](CO)[C@H](O)[C@H](O)[C@H]5NC(C)=O)[C@H](O[C@]5(C(=O)[O-])C[C@H](O)[C@@H](NC(=O)CO)[C@H]([C@H](O)[C@H](O)CO)O5)[C@H]4O)[C@H](O)[C@H]3NC(C)=O)[C@H]2O)[C@H](O)[C@H]1O)[C@@H]([*])O
- H(+) (MNXM1; mnx:PROTON), H, charge 1, SMILES [H+]

The same reaction in each source database:
- Rhea 43300: a neolactoside IV(3)-alpha-NeuGc-nLc4Cer + UDP-N-acetyl-alpha-D-galactosamine = a neolactoside IV(4)-beta-GalNAc-IV(3)-alpha-NeuGc-nLc4Cer + UDP + H(+)
